Organism: Homo sapiens

Regulation collected from pathway and interaction resources:
- MAF (Transcription factor Maf) activates [this gene product] [SPIKE; PMID 10603348]
- PPP2CA (Serine/threonine-protein phosphatase 2A catalytic subunit alpha isoform) acts on [this gene product] [DEPOD; PMID 11295434]
- PPP2CB (Serine/threonine-protein phosphatase 2A catalytic subunit beta isoform) acts on [this gene product] [DEPOD; PMID 11295434]
- PPP3CA (Protein phosphatase 3 catalytic subunit alpha) acts on [this gene product] [DEPOD; PMID 2548498]
- PPP3CB (Serine/threonine-protein phosphatase 2B catalytic subunit beta isoform) acts on [this gene product] [DEPOD; PMID 2548498]
- PPP3CC (Serine/threonine-protein phosphatase 2B catalytic subunit gamma isoform) acts on [this gene product] [DEPOD; PMID 2548498]
- Signalling regulators without a cited paper, each activates [this gene product]: CSNK1G3 [Cui2007, Wang]
- PAX6 (Paired box protein Pax-6) induces transcription of [this gene product] [ExTRI, GEREDB, Pavlidis2021; PMID 15161860, 15558475, 16023139, 16675956, 21092858, 7753864]
- MAF (Transcription factor Maf) induces transcription of [this gene product] [ExTRI, GEREDB, Pavlidis2021; PMID 12081646, 16023139, 16675956, 17467007]
- CREB1 (Cyclic AMP-responsive element-binding protein 1) induces transcription of [this gene product] [ExTRI, NTNU.Curated; PMID 16675956, 17467007]
- CTCF (Transcriptional repressor CTCF) induces transcription of [this gene product] [ORegAnno, DoRothEA confidence D; PMID 22951020]
- ESR1 (Estrogen receptor) regulates transcription of [this gene product] [HTRIdb; PMID 18414489]
- hsa-miR-551b-3p targets the mRNA of [this gene product] [miRTarBase; PMID 32835529]
- Binding partners, no direction known: BAG3 [HINT, IntAct; PMID 33961781, 32814053]; [this gene product] [BioGRID, DIP, HINT, HPRD, HuRI, IntAct, Lit-BM-17; PMID 17724207, 19651604, 11700327, 12601044, 18639655, 22085609, 22427585, 31792453, 25416956, 32296183]; CRYAB [BioGRID, DIP, HINT, HPRD, HuRI, IntAct, Lit-BM-17, SPIKE; PMID 16142923, 16760894, 17260942, 18401461, 25694240, 19651604, 22153508, 11700327, 12601044, 18639655, 22085609, 22427585, 23188086, 25910212, 26657544, 28919577, 32296183]; CRYBA1 [HINT, Lit-BM-17; PMID 19401464, 26657544]; CRYGC [HINT, HPRD, IntAct, Lit-BM-17, SPIKE; PMID 11700327, 12601044, 15322286]; CRYGD [HINT, Lit-BM-17; PMID 12601044, 22655036]; GORASP2 [HuRI, IntAct; PMID 25416956, 29892012, 31515488, 32296183]; HMG20B [HINT, IntAct; PMID 33961781, 32814053]; HSPB1 [HINT, HPRD, IntAct, Lit-BM-17, SPIKE; PMID 11700327, 12601044, 24453475, 33961781, 32814053]; MIP [HINT, HPRD; PMID 18004741, 8910261]; NTAQ1 [HuRI, IntAct; PMID 25416956, 31515488, 32296183]; SDCBP [HuRI, IntAct; PMID 25416956, 31515488, 32296183]; SPG21 [HuRI, IntAct; PMID 25416956, 31515488, 32296183]

Intercellular roles and location: intracellular

Target: CRYAA
Identifier: P02489
Protein name: Alpha-crystallin A chain